Relations of Homo sapiens SYP-AS1 in Comparative Toxicogenomics Database, through Pathway Commons
Gene-to-gene relations here were derived automatically, often by joining two papers through a shared chemical. They need not mean that one gene acts on the other.

SYP-AS1 controls expression of SYP [PMID 33656867].
SYP-AS1 is affected by gold molecular entity [PMID 34973136]; hydroxyl [PMID 33656867]; ozone [PMID 33656867].